lactose degradation II in an organism that the file does not name
Subsystem of OptFlux repository model iCyj826, a genome-scale metabolic model of an organism that the file does not name. It holds 1 reaction and 1 gene.
The model file names no subsystems; reactions are grouped by the subsystem or pathway that their identifiers have in BiGG, VMH, KEGG or MetaCyc, so a group may be only a fragment of its pathway.

1. 3-Ketolactose galactohydrolase, EC 3.2.1.23
   H2O + 3-Ketolactose -> beta-D-Glucose + 3-Keto-beta-D-galactose  (cytosol)
   Genes: Cyan7822_5582